Reactions and enzymes of one metabolic pathway
1. S-adenosyl-L-methionine + (2E,6E)-farnesyl diphosphate = S-adenosyl-L-homocysteine + pre-sodorifen diphosphate
   enzyme: pre-sodorifen synthase (EC 2.1.1.363)
   note: natural substrates
   ids: MetaCyc RXN-20720; BRENDA BR52990
2. pre-sodorifen diphosphate = sodorifen + diphosphate
   enzyme: sodorifen synthase (EC 4.2.3.205)
   note: natural substrates
   ids: MetaCyc RXN-20719; BRENDA BR52950
Gene names in square brackets are Swiss-Prot proteins with that EC number.

Pathway: sodorifen biosynthesis (MetaCyc pathway; reactions matched in BKMS-react)